Relations of Homo sapiens TIGD4 in Comparative Toxicogenomics Database, through Pathway Commons
This database curates links between chemicals and genes. Its gene-to-gene pairs are inferred by rule, often only because both genes are linked to the same chemical, so the cited papers may not show a direct effect.

TIGD4 has its expression controlled by NOG [PMID 27188386].
TIGD4 is affected by N(alpha)-methyl-L-tryptophan [PMID 31054353]; S-(1,2-dichlorovinyl)-L-cysteine [PMID 35811015]; bis(2-ethylhexyl) phthalate [PMID 31163220]; cisplatin [PMID 27392435]; dorsomorphin [PMID 27188386]; folic acid [PMID 21867686]; lipopolysaccharide [PMID 35811015]; methylmercury chloride [PMID 28001369]; pentanal [PMID 26079696]; trichostatin A [PMID 24935251]; valproic acid [PMID 23179753, 24383497, 26272509, 27188386, 28001369, 29154799].